Organism: Bos taurus
Type: enzyme
General function: Involved in lutropin-choriogonadotropic hormone recepto
Specific function: Receptor for lutropin-choriogonadotropic hormone. The activity of this receptor is mediated by G proteins which activate adenylate cyclase.

## Associated metabolites
Adenosine monophosphate

Protein: Lutropin-choriogonadotropic hormone receptor (gene LHCGR, UniProt Q28005, BMDBP01821)